Organism: Homo sapiens
Source: HumanCyc 17.1

Reaction steps:
1. GDP-α-D-mannose => H2O + GDP-4-dehydro-6-deoxy-α-D-mannose (EC 4.2.1.47)
   enzyme: GDP-mannose 4,6 dehydratase, encoded by GMDS
2. H+ + GDP-4-dehydro-6-deoxy-α-D-mannose + NADPH => NADP+ + GDP-β-L-fucose (EC 1.1.1.271)
   enzyme: GDP-L-fucose synthetase, encoded by GFUS

Genes (2): GMDS, GFUS

Pathway name: GDP-L-fucose biosynthesis I (from GDP-D-mannose)

Identifier: PWY-66
Synonyms: GDP-L-fucose biosynthesis I (de novo synthesis)
Pathway class: GDP-sugar Biosynthesis
Evidence: computational, experimental
References: PMID 12881408

Summary:
General Background L-fucose is an important monosaccharide and a carbohydrate component of the human antigenic glycoproteins and glycolipids of erythrocyte membranes. It is found in xyloglucans and rhamnogalacturonans I and II. Fucosylation is performed by fucosyltransferases which require the activated form GDP-L-fucose (GDP-Fuc) as the donor substrate. The formation of GDP-L-fucose occurs via two routes: a) a de novo synthesis route from GDP-α-D-mannose (this pathway), and b) a salvage pathway leading to the formation of UDP-Fuc from free L-fucose (GDP-L-fucose biosynthesis II (from L-fucose)). Key Notes on the Enzymes: The de novo synthesis of GDP-Fuc from GDP-D-mannose (GDP-Man) comprises three catalytic steps: a 4,6-dehydration, a 3,5-epimerization, and a 4-reduction. The first reaction step is catalyzed by GDP-mannose 4,6-dehydratase, which involved the formation of the intermediate GDP-4-dehydro-α-D-rhamnose.
